KIF11 (Homo sapiens): relations recorded in PhosphoSitePlus

KIF11 has its phosphorylation controlled by CDK1 [PMID 8548803, 16455663, 16565220, 16964243, 19276368, 19413330 and 23 more]; NEK6 [PMID 20860994, 21642957, 21712546, 23186163, 23312004, 23749302 and 7 more]; NEK7 [PMID 20860994, 21642957, 21712546, 23186163, 23312004, 23749302 and 7 more]; SRC [PMID 20166139, 20562096, 28646493].